Reaction: H+ + NADPH + O2 + Arachidonate <-> H2O + NADP+ + Hydroxylated arachidonic acid (SABIO-RK)

Bacillus subtilis: unspecific monooxygenase (EC 1.14.14.1), cypB (O08336). Source: Expression, purification, and characterization of Bacillus subtilis cytochromes P450 CYP102A2 and CYP102A3: flavocytochrome homologues of P450 BM3 from Bacillus megaterium (PMID 15122913).
  - H+ + NADPH + O2 + Arachidonate => Hydroxylated arachidonic acid + NADP+ + H2O; rate law Michaelis-Menten; recombinant; pH 7.4, 30 °C; Kd(Arachidonate) 1.85e-05 ± 1.8e-06 M, concentration(unknown compound) 1e-08 to 1e-07 M, concentration(NADPH) 0.0002 M, Km(Arachidonate) 7.9e-05 ± 1.59e-05 M, concentration(Arachidonate) 0 to 0.001 M, kcat 28.17 ± 3.333 s^-1
Bacillus subtilis: unspecific monooxygenase (EC 1.14.14.1), cypD (O08394). Source: Expression, purification, and characterization of Bacillus subtilis cytochromes P450 CYP102A2 and CYP102A3: flavocytochrome homologues of P450 BM3 from Bacillus megaterium (PMID 15122913).
  - O2 + Arachidonate + NADPH + H+ => NADP+ + H2O + Hydroxylated arachidonic acid; rate law Hill Cooperativity; recombinant; pH 7.4, 30 °C; Kd(Arachidonate) 4.02e-05 ± 6.2e-06 M, S_half(Arachidonate) 7.92e-05 ± 6.1e-06 M, concentration(unknown compound) 1e-08 to 1e-07 M, kcat 101.2 ± 4.75 s^-1, concentration(NADPH) 0.0002 M, concentration(Arachidonate) 0 to 0.001 M
Homo sapiens: unspecific monooxygenase (EC 1.14.14.1), CYP1A1 (P04798). Source: Metabolism of retinoids and arachidonic acid by human and mouse cytochrome P450 1b1 (PMID 15258110).
  - NADPH + O2 + Arachidonate + H+ => Hydroxylated arachidonic acid + NADP+ + H2O; recombinant; pH 7.5, 37 °C; kcat 0.1933 s^-1, concentration(unknown compound) 2e-08 M, concentration(NADPH) 0.0005 M, concentration(Arachidonate) 2.9e-05 to 0.000204 M, kcat/Km(Arachidonate) 5667 M^-1 s^-1, Km(Arachidonate) 3.41e-05 M, Vmax 3.833e-12 mol/s
Homo sapiens: unspecific monooxygenase (EC 1.14.14.1), CYP1A2 (P05177). Source: Metabolism of retinoids and arachidonic acid by human and mouse cytochrome P450 1b1 (PMID 15258110).
  - O2 + Arachidonate + NADPH + H+ => NADP+ + Hydroxylated arachidonic acid + H2O; recombinant; pH 7.5, 37 °C; Km(Arachidonate) 9.52e-05 M, Vmax 1.85e-11 mol/s, kcat/Km(Arachidonate) 1295 M^-1 s^-1, concentration(unknown compound) 1.5e-07 M, concentration(Arachidonate) 1.4e-05 to 0.000104 M, kcat 0.1233 s^-1, concentration(NADPH) 0.0005 M
Homo sapiens: unspecific monooxygenase (EC 1.14.14.1), CYP1B1 (Q16678). Source: Metabolism of retinoids and arachidonic acid by human and mouse cytochrome P450 1b1 (PMID 15258110).
  - O2 + H+ + Arachidonate + NADPH => H2O + NADP+ + Hydroxylated arachidonic acid; recombinant; pH 7.5, 37 °C; Vmax 1.167e-12 mol/s, concentration(Arachidonate) 2.9e-05 to 0.000204 M, concentration(unknown compound) 1.5e-07 M, kcat 0.008 s^-1, Km(Arachidonate) 2.98e-05 M, concentration(NADPH) 0.0005 M, kcat/Km(Arachidonate) 275 M^-1 s^-1
Homo sapiens: unspecific monooxygenase (EC 1.14.14.1), CYP2U1 (Q7Z449). Source: CYP2U1, a novel human thymus- and brain-specific cytochrome P450, catalyzes omega- and (omega-1)-hydroxylation of fatty acids (PMID 14660610).
  - H+ + Arachidonate + NADPH + O2 => NADP+ + Hydroxylated arachidonic acid + H2O; recombinant; pH 7.4, 37 °C; concentration(Arachidonate) 1e-05 M, concentration(NADPH) 0.001 M, Km(Arachidonate) 2.7e-06 M, concentration(unknown compound) 0.1 to 1 mg/ml
  - Arachidonate + NADPH + O2 + H+ => NADP+ + H2O + Hydroxylated arachidonic acid; inhibited by Ketoconazole
  - Arachidonate + H+ + NADPH + O2 => H2O + NADP+ + Hydroxylated arachidonic acid; inhibited by 17-Octadecynoic acid
Mus musculus: unspecific monooxygenase (EC 1.14.14.1), Cyp1b1 (Q64429). Source: Metabolism of retinoids and arachidonic acid by human and mouse cytochrome P450 1b1 (PMID 15258110).
  - H+ + NADPH + O2 + Arachidonate => H2O + Hydroxylated arachidonic acid + NADP+; recombinant; pH 7.5, 37 °C; kcat/Km(Arachidonate) 5 M^-1 s^-1, kcat 0.002167 s^-1, Vmax 3.333e-13 mol/s, concentration(unknown compound) 1.5e-07 M, concentration(Arachidonate) 5.8e-05 to 0.000308 M, concentration(NADPH) 0.0005 M, Km(Arachidonate) 0.0005 M